Intracellular demand in Escherichia coli W
Subsystem of iEC1364_W, a genome-scale metabolic model of Escherichia coli W. It holds 8 reactions.
The model file names no subsystems; reactions are grouped by the subsystem or pathway that their identifiers have in BiGG, VMH, KEGG or MetaCyc, so a group may be only a fragment of its pathway.

Boundary reactions, cytosol, leaves the system: P-Cresol; 5'-deoxyribose; Aminoacetaldehyde; S-Adenosyl-4-methylthio-2-oxobutanoate; (2R,4S)-2-methyl-2,3,3,4-tetrahydroxytetrahydrofuran; Oxamate; 4-Hydroxy-benzyl alcohol; 4-hydroxy-5-methyl-3(2H)-furanone.